Biotin biosynthesis in Salmonella schwarzengrund (strain CVM19633)

Class: Cofactor biosynthesis

Member: 8-amino-7-oxononanoate synthase, gene bioF (SeSA_A0945), UniProt B4TQU0, EC 2.3.1.47
  6-carboxyhexanoyl-[ACP] + L-alanine + H(+) = (8S)-8-amino-7-oxononanoate + holo-[ACP] + CO2 [RHEA:42288]
  Cofactors: pyridoxal 5'-phosphate
  Evidence for the pathway: by sequence model

Sub-pathway: biotin from 7,8-diaminononanoate
Step 2 of 2: Biotin synthase, gene bioB (SeSA_A0944), UniProt B4TQT9, EC 2.8.1.6
  (4R,5S)-dethiobiotin + (sulfur carrier)-SH + 2 reduced [2Fe-2S]-[ferredoxin] + 2 S-adenosyl-L-methionine = (sulfur carrier)-H + biotin + 2 5'-deoxyadenosine + 2 L-methionine + 2 oxidized [2Fe-2S]-[ferredoxin] [RHEA:22060]
  Cofactors: [4Fe-4S] cluster, [2Fe-2S] cluster
  Evidence for the pathway: by sequence model
